MNXR100279: Glucan transport via ATP transporter

Reaction: Beta-1,3/1,4-glucan (Barley, n=6, Glc beta1->3,4 Glc) [side 1] + H(+) [side 1] + ADP [side 1] + phosphate [side 1] = Beta-1,3/1,4-glucan (Barley, n=6, Glc beta1->3,4 Glc) [side 2] + ATP [side 1] + H2O [side 1]
Mass and charge balanced. Transport between compartments.
Compounds:
- Beta-1,3/1,4-glucan (Barley, n=6, Glc beta1->3,4 Glc) (MNXM146530; biggM:glucan6)
- H(+) (MNXM1; mnx:PROTON), H, charge 1, SMILES [H+]
- ADP (MNXM40333; chebi:456216), C10H12N5O10P2, charge -3, SMILES NC1=NC=NC2=C1N=CN2[C@@H]1O[C@H](COP(=O)([O-])OP(=O)([O-])[O-])[C@@H](O)[C@H]1O
- phosphate (MNXM9; chebi:43474), HO4P, charge -2, SMILES [H]OP(=O)([O-])[O-]
- ATP (MNXM3; chebi:30616), C10H12N5O13P3, charge -4, SMILES NC1=NC=NC2=C1N=CN2[C@@H]1O[C@H](COP(=O)([O-])OP(=O)([O-])OP(=O)([O-])[O-])[C@@H](O)[C@H]1O
- H2O (WATER; mnx:WATER), H2O, charge 0, SMILES [H]O[H]

The same reaction in each source database:
- BiGG GLUCAN2abc (Glucan transport via ATP transporter): ADP C10H12N5O10P2 [cytosol] + H+ [cytosol] + Phosphate [cytosol] + Beta-1,3/1,4-glucan (Barley, n=6, Glc beta1->3,4 Glc) [cytosol] = ATP C10H12N5O13P3 [cytosol] + H2O H2O [cytosol] + Beta-1,3/1,4-glucan (Barley, n=6, Glc beta1->3,4 Glc) [extracellular]
